Reaction: 3-D-glucosyl-1,2-Diacylglycerol (n-C18 1) (MNXM1091600) = 1,2-Diacyl-3-beta-D-galactosyl-sn-glycerol (n-C18 1) (MNXM146473)
Not balanced or not checked.

The same reaction in each source database:
- BiGG: 1,2-Diacyl-3-beta-D-galactosyl-sn-glycerol (n-C18 1) = 3-D-glucosyl-1,2-Diacylglycerol (n-C18 1)

Names: 1,2-diacylglycerol 3-beta-D-glucose epimerase(n-C18 1)

Source identifiers: BiGG MGDGE181_9
MetaNetX MNXR159625
